# UDP-glucuronosyltransferase 1A9 complex, UGT1A9-1 variant
Organism: Homo sapiens
Complex Portal accession: CPX-8543

Membrane-bound UDP-glucuronosyltransferase present in the endoplasmic reticulum that catalyzes the transfer of glucuronic acid to hydroxyl, carboxyl, or amine group compounds. Required for the biotransformation of lipophilic xenobiotics, increasing the conjugated metabolite's water solubility and facilitating excretion into either the urine or bile.

Gene Ontology: endoplasmic reticulum membrane (GO:0005789); glucuronosyltransferase activity (GO:0015020); catalytic complex (GO:1902494)

Components:
UGT1A9 (UDP-glucuronosyltransferase 1A9, UniProt O60656-1)

EC: 2.4.1.17
Rhea reactions: RHEA 63696, RHEA:21032, RHEA:53040, RHEA:53004, RHEA:53048, RHEA:53060, RHEA:63612, RHEA:63724, RHEA:63704
Evidence: physical interaction evidence used in manual assertion (ECO:0000353); intact:EBI-48419883
References: PMID 27857056